Organism: Homo sapiens
Source: HGNC, mainclass

Members (8):
DSP, DST, EPPK1, EVPL, EVPLL, MACF1, PLEC, PPL

Category: Plakins